1,4-dihydroxyanthraquinone
organism not stated, Comparative Toxicogenomics Database, MeSH C034890

1,4-dihydroxyanthraquinone results in decreased activity of protein:
- TYR (PMID 26178874)

Effects on cell and tissue processes:
- 1,4-dihydroxyanthraquinone results in decreased alpha-amylase activity (PMID 26178874)
